Redox-dependent regulation of nucleus processes

Functional roles, each with the reactions it catalyses.

Nicotinamide-nucleotide adenylyltransferase (EC 2.7.7.1)
  ATP + H+ + Nicotinamide ribonucleotide <=> NAD + PPi (rxn00105)
NAD-dependent glyceraldehyde-3-phosphate dehydrogenase (EC 1.2.1.12)
  NAD + Phosphate + Glyceraldehyde3-phosphate <=> NADH + H+ + 1,3-Bisphospho-D-glycerate (rxn00781)
  H2O + NAD + D-Erythrose4-phosphate => NADH + 2 H+ + 4-Phosphoerythronate (rxn01331)
NADPH-dependent glyceraldehyde-3-phosphate dehydrogenase (EC 1.2.1.13)
  NADP + Phosphate + Glyceraldehyde3-phosphate <=> NADPH + H+ + 1,3-Bisphospho-D-glycerate (rxn00782)
Nicotinamidase (EC 3.5.1.19)
  H2O + Nicotinamide <=> NH3 + Niacin (rxn00938)
Nicotinate phosphoribosyltransferase (EC 2.4.2.11)
  PPi + Nicotinate ribonucleotide <=> H+ + PRPP + Niacin (rxn01265)

Class: Stress Response > Oxidative stress